# The Putative Listeria Phage Holin (LP-Hol) Family (TC 1.E.51)

Transporter Classification Database family. Class 1: Channels/Pores; subclass 1.E: Holins.

The LP-Hol family consists of about 10 small proteins of 41 aas and 1 TMS. They can be found in several Listeria phage as well as in Listeria monocytogenes.